KCNMB2 (Homo sapiens): relations recorded in Comparative Toxicogenomics Database
Gene-to-gene relations here were derived automatically, often by joining two papers through a shared chemical. They need not mean that one gene acts on the other.

KCNMB2 is affected by 4,4'-sulfonyldiphenol [PMID 31601247]; Aflatoxin B2 alpha [PMID 30157460]; CGP 52608 [PMID 28238834]; aflatoxin B1 [PMID 30157460]; benzo[a]pyrene [PMID 27901495]; bisphenol A [PMID 31601247]; bisphenol F [PMID 31601247, 33476716]; curcumin [PMID 17198877]; cyclosporin A [PMID 27989131]; progesterone [PMID 21795739]; rotenone [PMID 29955902]; valproic acid [PMID 27188386].
KCNMB2 is in a complex with RORA.